# CblR regulon

Organism: Haloterrigena turkmenica DSM 5511
Source: RegPrecise 3
Regulator type: Transcription factor
Size: 13 genes in 7 operons
Method: comparative genomics reconstruction; positions are relative to the first gene's start codon

Regulated operons:
- cbtB. Site: TTTACAACTATACTTGTTCT at -37 (score 5.3). Genes: cbtB (Htur_5160): Cobalt transporter subunit CbtB, putative.
- cobN-cbiC-cbiJ. Site: TCTGCAACCATAGTTGCGCT at -45 (score 4.6). Genes: cobN (Htur_1005): CobN component of cobalt chelatase involved in B12 biosynthesis; cbiC (Htur_1004): Cobalt-precorrin-8x methylmutase (EC 5.4.1.2); cbiJ (Htur_1003): Cobalt-precorrin-6y C5-methyltransferase (EC 2.1.1.-).
- btuC-btuD. Site: AAACCAACCGTGGTTGGATC at -21 (score 4.7). Genes: btuC (Htur_1831): Vitamin B12 ABC transporter, permease component BtuC; btuD (Htur_1832): Vitamin B12 ABC transporter, ATPase component BtuD.
- btuF. Site: GATCCAACCACGGTTGGTTT at -58 (score 4.7). Genes: btuF (Htur_1830): Vitamin B12 ABC transporter, B12-binding component BtuF.
- cbiT-cbiL-cbiF. Sites: TGAGCAAGCGAACTTGCCTT at -66 (score 4.4); ATACCAAACAAAATTGTTTT at -46 (score 4.9). Genes: cbiT (Htur_0996): Cobalt-precorrin-6y C15-methyltransferase [decarboxylating] (EC 2.1.1.-); cbiL (Htur_0995): Cobalt-precorrin-2 C20-methyltransferase (EC 2.1.1.130); cbiF (Htur_0994): Cobalt-precorrin-4 C11-methyltransferase (EC 2.1.1.133).
- chlID. Site: AGCGCAACTATGGTTGCAGA at -9 (score 4.6). Genes: chlID (Htur_1006): ChlI component of cobalt chelatase involved in B12 biosynthesis / ChlD component of cobalt chelatase involved in B12 biosynthesis.
- cbtA-cbiX_2. Site: TTTACAACTATACTTGTTCT at -229 (score 5.3). Genes: cbtA (Htur_5161): Predicted cobalt transporter CbtA; cbiX_2 (Htur_5162): conserved cobalamin cluster protein CbiX 2 (probable ferredoxin-like iron-sulfur protein).

Biological process: Cobalamin biosynthesis
Regulog: CblR - Halobacteriales
